Regulon: kstR regulon
Species: Mycobacterium tuberculosis H37Rv
Database: CoryneRegNet 7
Regulator gene: Rv3574, HTH-type transcriptional regulator KstR

Activated targets (1):
- kstR (Rv3574), HTH-type transcriptional regulator KstR: site TAGAACGTGTTC, experimental (Minch et al. 2015), PMID 25581030

Repressed targets (34):
- Rv0257, hypothetical protein: site GATGGTGTTGA, experimental (Minch et al. 2015), PMID 25581030
- Rv0940c, oxidoreductase: site TAGAACACGTTC, experimental (Minch et al. 2015), PMID 25581030
- Rv0953c, oxidoreductase: site GaatTAGAACGTGTTCC, experimental (Minch et al. 2015), PMID 25581030
- pimE (Rv1159), polyprenol-phosphate-mannose-dependent alpha-(1-2)-phosphatidylinositol pentamannoside mannosyltransferase: site CCCTGGTTAGCGGTGA and CCCTGGTTAGCGGTGA, experimental (Minch et al. 2015), PMID 25581030
- narG (Rv1161), nitrate reductase subunit alpha: experimental (Minch et al. 2015), PMID 25581030
Operon starting at Rv1161
  - narI (Rv1164), nitrate reductase subunit gamma: site TTGTCGAGGTTCA, experimental (Minch et al. 2015), PMID 25581030
- Rv1204c, hypothetical protein: experimental (Minch et al. 2015), PMID 25581030
- Rv1205, hypothetical protein: site CTGGTCGGTG and CTGGTCGGTG, experimental (Minch et al. 2015), PMID 25581030
Operon starting at Rv1234
  - sugB (Rv1237), sugar ABC transporter permease SugB: site ATCGTTGGCG, experimental (Minch et al. 2015), PMID 25581030
Operon starting at Rv1627c
  - Rv1628c, hypothetical protein: site TGGACAACGTTGA, experimental (Minch et al. 2015), PMID 25581030
- Rv1894c, hypothetical protein: site TCGACGATGGTG, experimental (Minch et al. 2015), PMID 25581030
- fadB5 (Rv1912c), oxidoreductase FadB: experimental (Minch et al. 2015), PMID 25581030
- Rv1913, hypothetical protein: site TCGAACAGGGTG, experimental (Minch et al. 2015), PMID 25581030
- Rv3371, diacyglycerol O-acyltransferase: site TCGTCAACGGTG, experimental (Minch et al. 2015), PMID 25581030
- echA19 (Rv3516), enoyl-CoA hydratase EchA19: site CCTCGTCGGCGTTGA, experimental (Minch et al. 2015), PMID 25581030
- kshA (Rv3526), 3-ketosteroid-9-alpha-monooxygenase oxygenase subunit: site TGGTTGGCGATCA, experimental (Minch et al. 2015), PMID 25581030
Operon starting at Rv3529c
  - Rv3531c, hypothetical protein: experimental (Minch et al. 2015), PMID 25581030
Operon starting at Rv3534c
  - hsaE (Rv3536c), hydratase: site TCGTAGGCGTCG, experimental (Minch et al. 2015), PMID 25581030
  - kstD (Rv3537), 3-oxosteroid 1-dehydrogenase: site TCGTAGGCGTCG and TCGTAGGCGTCG, experimental (Minch et al. 2015), PMID 25581030
Operon starting at Rv0402c
  - pks6 (Rv0405), membrane bound polyketide synthase: site CTGGACTATGTTGC, experimental (Minch et al. 2015), PMID 25581030
Operon starting at Rv0509
  - hemB (Rv0512), delta-aminolevulinic acid dehydratase: site TCGACGGCGGTC, experimental (Minch et al. 2015), PMID 25581030
- fadD8 (Rv0551c), fatty-acid--CoA ligase FadD8: site TCGTCGACGGTGA, experimental (Minch et al. 2015), PMID 25581030
- Rv0687, NAD-dependent oxidoreductase: site TCGGCGACGGTGA, experimental (Minch et al. 2015), PMID 25581030
Operon starting at Rv0762c
  - purD (Rv0772), phosphoribosylamine--glycine ligase: site TCGATGATGTTC, experimental (Minch et al. 2015), PMID 25581030
Operon starting at Rv1959c
  - parD1 (Rv1960c), antitoxin ParD1: site CCaattgttggTAGTAGGTGT, experimental (Minch et al. 2015), PMID 25581030
- Rv2118c, tRNA (adenine(58)-N(1))-methyltransferase: site TCGACCGCATTGA, experimental (Minch et al. 2015), PMID 25581030
- Rv2556c, hypothetical protein: site CTGGGACGGGT, experimental (Minch et al. 2015), PMID 25581030
- Rv2799, membrane protein: site TCGTAGCTGGTC and TCGTAGCTGGTC, experimental (Minch et al. 2015), PMID 25581030
- fadD19 (Rv3515c), acyl-CoA synthetase: site TCGACGGCGGCGA, experimental (Minch et al. 2015), PMID 25581030
- Rv3521, hypothetical protein: site TAGAACCTGTT, experimental (Minch et al. 2015), PMID 25581030
- Rv3528c, hypothetical protein: site GCCGGGTT, experimental (Minch et al. 2015), PMID 25581030
- fadA5 (Rv3546), acetyl-CoA acetyltransferase FadA: site TCGTTGCCGGTCA, experimental (Minch et al. 2015), PMID 25581030
Operon starting at Rv3567c
  - hsaA (Rv3570c), flavin-dependent monooxygenase oxygenase subunit HsaA: experimental (Minch et al. 2015), PMID 25581030
- Rv3631, transferase: experimental (Minch et al. 2015), PMID 25581030
